A KEGG ortholog group

[Functional classification]
- KEGG Orthology (KO) > Not Included in Pathway or Brite > Unclassified: metabolism > Enzymes with EC numbers
- Enzymes > 1. Oxidoreductases > 1.14  Acting on paired donors, with incorporation or reduction of molecular oxygen > 1.14.19  With oxidation of a pair of donors resulting in the reduction of O2 to two molecules of water > 1.14.19.57  this ortholog

Name of this ortholog: 1H-pyrrole-2-carbonyl-[peptidyl-carrier protein] brominase
KEGG ortholog K22692
Symbol: bmp2
EC: 1.14.19.57

[Cross-references]
- COG: COG0644

[References]
- Agarwal V et al. Biosynthesis of polybrominated aromatic organic compounds by marine bacteria. Nat Chem Biol 10:640-7 (2014) doi:10.1038/nchembio.1564
